A glycan

[Properties]
Mass: 675.6
Composition: (Gal)1 (GlcNAc)1 (LRha)2

The glycan described above: (Gal)1 (GlcNAc)1 (LRha)2
KEGG glycan G07525

[Cross-references]
CCSD
GlyTouCan: G27835VA
JCGGDB: JCGG-STR013265
